EC 2.7.10.2: non-specific protein-tyrosine kinase (BRENDA) (part 16 of 31)

Function (continued):
- physiological function (the enzyme influences neuronal differentiation via a chronic regulation of Na+ channel functionality. The tonic enzyme activity is also critical for normal development of functional Na+ channels and neuronal differentiation or maturation of embryonic stem cells); Mus musculus [Francis 2015]
- physiological function (the enzyme is essential for B cell activation and differentiation); Mus musculus [Nuendel 2013]
- physiological function (tyrosine kinase Lyn is critical for TLR2-mediated NF-kappaB activation through the PI 3-kinase signaling pathway); Homo sapiens [Toubiana 2015]
- physiological function (tyrosine kinase c-Abl promotes homeodomain-interacting protein kinase 2 accumulation and activation in response to DNA damage); Homo sapiens [Reuven 2015]

Expression:
- down-regulated (Lck expression levels drop dramatically as a function of embryoid body differentiation); Homo sapiens [Zhang 2014]
- up-regulated (at the mRNA level, JAK1 is significantly increased in rats with nephropathy induced by unilateral nephrectomy and a single tail vein injection of adriamycin (5 mg/kg) in week 2, whereas JAK2 mRNA shows a significant decrease by weeks 2 and 4, followed by an significant increase in week 6); Rattus norvegicus [Liang 2009]
- up-regulated (c-Src and Fyn show a modest increase in expression as a function of stem cell differentiation); Homo sapiens [Zhang 2014]
- up-regulated (expression is increased in the Ly6C- monocyte population); Mus musculus [Llewellyn 2017]
- up-regulated (isoform Btk expression is up-regulated during maturation and activation of mouse natural killer cells); Mus musculus [Bao 2012]

Localisation:
- Fyn is translocated from cytosol to plasma membrane in platelets activated by the snake venom alboaggregin-A, translocation of Fyn requires protein kinase C isozyme delta activity; Homo sapiens [Crosby 2003]
- c-Src from bengamide A-treated cells retains its N-terminal methionine and suffers a decrease in N-terminal myristoylation, which is accompanied by a shift of its subcellular distribution from the plasma membrane to the cytosol, overview; Homo sapiens [Hu 2007]
- cytoplasmic PTKs are cytoplasmic, nuclear, or anchored to the inner leaflet of the plasma membrane; Homo sapiens [Hollosy 2004]
- specific localization in different subcellular compartments; eukaryota [Hunter 1995]
- two isoforms of murine hck, generated by utilization of alternative translational initiation codons, exhibit different patterns of subcellular localization; Homo sapiens [Lock 1991]
- two isoforms of murine hck, generated by utilization of alternative translational initiation codons, exhibit different patterns of subcellular localization. Translation of murine p59hck initiates from a CTG codon located 21 codons 5' of an ATG that is utilized to generate p56hck. While p59hck and p56hck are associated with membranes of various murine B-lymphoid and myeloid cell lines, p59hck alone is also located in the cytosol; Homo sapiens [Lock 1991]
- actin cytoskeleton; Homo sapiens [Sirvent 2008]
- actin filament (Fyn is localized at both ends of F-actin bundles); Homo sapiens [Xu 2007]
- cytoplasm; Homo sapiens, Mus musculus, Rattus norvegicus [Horita 1998, Hao 1991, Mano 1993, Merkel 1999, Tsukada 1993, Kruh 1990, Yang 1993, Burgaya 1997, Burgaya 1996, Lee 1994b, Roskoski 2004, Takashima 2003, Lin 2005b, Hollosy 2004, Sangrar 2004, Crosby 2003, Meyer 2004, Brdicka 2005, Meyn 2005, Doyle 2007, Sirvent 2008, Aubele 2008]
- cytoplasm (Src); Mus musculus, Homo sapiens [Sirvent 2007]
- cytoplasm (Syk main localization); Homo sapiens [Ruschel 2004]
- cytoplasm (c-Fes is colocalized with the cytoskeleton and the mitotic spindle); Homo sapiens [Laurent 2004]
- cytoplasm (mainly localized in); Homo sapiens [Okano 1995]
- cytoplasm (mainly unphosphorylated or low-phosphorylated FAK and PYK2); Mus musculus, Homo sapiens [Angelucci 2007]
- cytoplasm (nonactivated enzyme form); Homo sapiens [Kasprzycka 2006]
- cytoplasm (the oncogenic effects of Abl are believed to reside in cytoplasmic forms of c-Abl); Homo sapiens [Lin 2008b]
- cytosol; eukaryota, Homo sapiens, Mus musculus, Drosophila melanogaster [MacKintosh 1994, Stephens 1992, Law 2003, Du 2004, Wallace 2006, Sirvent 2008]
- cytosol (ALK); Homo sapiens [Lamant 2003]
- cytosol (Src family PTKs); Rattus norvegicus [Gao 2004]
- endoplasmic reticulum (the presence of hydrophobic signal peptides within the amino-terminal leader sequence and in the middle of the v-fms-encoded moiety suggests that the transforming glycoprotein becomes oriented with its amino terminus within the lumen of the rough endoplasmic reticulum and its carboxyl terminus protruding across the membrane of the rough endoplasmic reticulum into the cytoplasm); Feline sarcoma virus [Hampe 1984]
- endosome; Homo sapiens [Sandilands 2008]
- flagellum; Bos taurus [Bordeleau 2008]
- inner membrane; Escherichia coli [Lee 2008a]
- intracellular; Homo sapiens [Lee 1994a]
- membrane; Mus musculus, Homo sapiens, Canis lupus familiaris, Arabidopsis thaliana [Abraham 1991a, Peters 1990, Zhao 1995, Attisano 1992, Mathews 1991, Hirayama 1992, Merciris 2003, Jeulin 2008, Sirvent 2008, Shimizu 2008, Williams 2009]
- membrane (RLK5 protein contains an extracellular domain that has 21 tandemly repeated leucine-rich motifs linked, via a transmembrane hydrophobic region); Arabidopsis thaliana [Horn 1994]
- membrane (Syk is colocalized with EGFR); Homo sapiens [Ruschel 2004]
- membrane (anchored to the plasma membrane); Girardia tigrina [Burgaya 1994]
- membrane (associated); Homo sapiens [Wilks 1991]
- membrane (associated, v-Src); eukaryota [MacKintosh 1994]
- membrane (enzyme has a single transmembrane domain); Mus musculus [Beppu 1997]
- membrane (likely to be a peripheral membrane protein); Homo sapiens [Quintrell 1987]
- membrane (membrane spanning enzyme); Arabidopsis thaliana [Walker 1993]
- membrane (the NH2-terminal unique domain, the Src homology SH 4 region, is required for membrane attachment); Mus musculus, Homo sapiens, Rattus norvegicus [Okutani 2006]
- membrane (the activin receptor consists of an extracellular domain that specifically binds activin A, a single-membrane spanning domain, and an intracellular kinase domain with serine/threonine specificity); Homo sapiens [Donaldson 1992]
- membrane (transmembrane kinase, the cytoplasmic domain of the receptor is a functional kinase); Homo sapiens [Lin 1992]
- mitochondrion; Rattus norvegicus [Ge 2015]
- nucleus; Homo sapiens [Hollosy 2004, Sirvent 2008, Lin 2008b]
- nucleus (ABL1 is translocated into the nucleus where its activity contributes to induction of apoptosis and inhibition of cell growth); Mus musculus, Homo sapiens [Walz 2008]
- nucleus (accumulation of endogenous Lyn in the nucleus upon treatment with leptomycin B); Homo sapiens [Ikeda 2008]
- nucleus (activated enzyme form); Homo sapiens [Kasprzycka 2006]
- nucleus (associated with the chromatin fraction); Homo sapiens [Hao 1991]
- nucleus (localized mainly in); Rattus norvegicus, Homo sapiens [Toshima 2001]
- nucleus (phosphorylation-activated FAK and PYK2); Mus musculus, Homo sapiens [Angelucci 2007]
- nucleus (the N-terminal domain of Chk is associated with the nucleus and the nuclear matrix); Homo sapiens [Nakayama 2006]
- plasma membrane; Danio rerio, Homo sapiens [Tsai 2005, Crosby 2003, Murayama 2008, Sandilands 2008]
- soluble; eukaryota [Adams 2001]

Source tissue:
- SFK expression profiling in developing embryoid bodies; Mus musculus [Meyn 2005]
- Spk-1 is expressed in both intact and regenerating organisms; Girardia tigrina [Burgaya 1994]
- Src is dormant during most of the cell cycle, Src, Fyn, Yes are expressed in all cell types; Homo sapiens [Roskoski 2004]
- WEE1Hu activity increased during S and G2 phases in parallel with the level of protein. Its activity decreased at M phase when WEE1Hu becomes transiently hyperphosphorylated; Homo sapiens [Watanabe 1995]
- during gastrulation, FAK protein expression increases significantly and is detected in mesoderm, marginal zone ectoderm, and cells of the blastocoel roof; Xenopus laevis [Hens 1995]
- enzyme is active at all stages of egg and embryo development; Danio rerio [Tsai 2005]
- high expression of the tec gene in all of the three patients examined with myelodysplastic syndrome; Homo sapiens [Sato 1994]
- maternal FAK transcript is present in Xl eggs, with levels decreasing slightly through cleavage and early blastula stages. At early gastrulation, the FAK mRNA level becomes modestly elevated, followed by a steady decline through late gastrulation. The mRNA level undergoes a further drop at the neurula stage, then begins a steady increase through the tailbud and tadpole stages; Xenopus laevis [Zhang 1995]
- no expression in normal human tissues; Homo sapiens [Janji 2000]
- no expression of Syk in MDA-MB-231 breast cancer cell line; Homo sapiens [Mahabeleshwar 2003b]
- of all organs tested the highest activity is detected in brain and the least in skeletal muscle and heart; Homo sapiens [Andre 1993]
- the enzyme shows a wide tissue distribution; Drosophila melanogaster, Mus musculus, Homo sapiens [Wallace 2006]
- three splice variants are isolated from different mRNA sources: breast, spleen, and activated monocytes. JAK3 splice isoforms are functional in JAK3 signaling and may enrich the complexity of the intracellular responses functional in IL-2 or cytokine signaling; Homo sapiens [Lai 1995]
- tissue expression pattern of the two predominant transcripts, TecIII and TecIV: both TecIII and TecIV are expressed as early as embryonic day 10.5 in mouse development, as well as in adult and embryonic organs. The ratio of TecIV to TecIII expression is markedly reduced in adult liver and kidney tissues and d16 embryonic limb; Mus musculus [Merkel 1999]
- type II receptor expression is not detected in the central nervous system and developing cartilage; Mus musculus [Lawler 1994]
- ubiquitous expression of Src, Fyn, Yes, and Yrk, while Blk, Fgr, Hck, Lck, and Lyn are expressed in more restricted patterns; Mus musculus, Homo sapiens, Rattus norvegicus [Okutani 2006]
- very low levels of activity in non-nervous tissue; Rattus norvegicus [Burgaya 1996]
- 32D cell; Mus musculus [MacPartlin 2008]
- A-549 cell; Homo sapiens [Lin 2008b, Wang 2019]
- A-549 cell (epithelial lung cell line); Homo sapiens [Ovrevik 2004]
- A7 cell; Homo sapiens [Yamada 2016]
- alimentary canal (lining of the alimentary canal); Mus musculus [Vasioukhin 1995]
- alveolar cell type II; Rattus norvegicus [Ovrevik 2004]
- anaplastic large cell lymphoma cell (specific expression of ALK-MYH9); Homo sapiens [Lamant 2003]
- aorta (endothelial cells, PYK2); Mus musculus [Matsui 2007]
- atrium; Homo sapiens [Du 2004]
- B-cell; Homo sapiens [Law 1994]
- B-cell (levels of Jak2 protein expression increased significantly in mitogen- and anti-IgM-stimulated B cells and to a lesser degree in activated T cells); Homo sapiens [Dalal 1998]
- B-cell lymphoma cell; Mus musculus, Homo sapiens [Ortolano 2006, Doyle 2007, Schmidt 2006, Lopez-Herrera 2007]
- B-cell lymphoma cell (Akt and Syk, the latter is constitutively activated in primary tumor cells); Homo sapiens [Gururajan 2007]
- B-cell lymphoma cell (Ly-10 DLBCL cells or WEHI-231 cells, Akt and Syk, the latter is constitutively activated in primary tumor cells); Mus musculus [Gururajan 2007]
- B-lymphocyte; Homo sapiens, Mus musculus [Whitney 1993, Lee 2008b]
- BA/F3 cell; Mus musculus [MacPartlin 2008, Furuhata 2009]
- bile duct; Homo sapiens [Mizuguchi 2015]
- biliary epithelial cell; Homo sapiens [Mizuguchi 2015]
- bladder (Frk, Src, Fyn, Yes); Homo sapiens [Roskoski 2004]
- blastula; Xenopus laevis [Zhang 1995]
- blood; Homo sapiens, Mus musculus [Piccardoni 2004, Merciris 2003, Yin 2008, Perez de Diego 2008]
- blood cancer cell (hematopoietic cancer cells); Homo sapiens [Lai 1995]
- blood platelet; Homo sapiens [Crosby 2003, Harper 2010]

References:
[MacKintosh 1994] MacKintosh, C.; MacKintosh, R.W. Inhibitors of protein kinases and phosphatases (1994), Trends Biochem. Sci., 19, 444-448.
[Dalal 1998] Dalal, I.; Arpaia, E.; Dadi, H.; Kulkarni, S.; Squire, J.; Roifman, C.M. Cloning and characterization of the human homolog of mouse Jak2 (1998), Blood, 91, 844-851.
[Hampe 1984] Hampe, A.; Gobet, M.; Sherr, C.J.; Galibert, F. Nucleotide sequence of the feline retroviral oncogene v-fms shows unexpected homology with oncogenes encoding tyrosine-specific protein kinases (1984), Proc. Natl. Acad. Sci. USA, 81, 85-89.
[Abraham 1991a] Abraham, K.M.; Levin, S.D.; Marth, J.D.; Forbush, K.A.; Perlmutter, R.M. Thymic tumorigenesis induced by overexpression of p56lck (1991), Proc. Natl. Acad. Sci. USA, 88, 3977-3981.
[Peters 1990] Peters, D.J.; McGrew, B.R.; Perron, D.C.; Liptak, L.M.; Laudano, A.P. In vivo phosphorylation and membrane association of the fyn proto-oncogene product in IM-9 human lymphoblasts (1990), Oncogene, 5, 1313-1319.
[Lock 1991] Lock, P.; Ralph, S.; Stanley, E.; Boulet, I.; Ramsay, R.; Dunn, A.R. Two isoforms of murine hck, generated by utilization of alternative translational initiation codons, exhibit different patterns of subcellular localization (1991), Mol. Cell. Biol., 11, 4363-4370.
[Horita 1998] Horita, D.A.; Baldisseri, D.M.; Zhang, W.; Altieri, A.S.; Smithgall, T.E.; Gmeiner, W.H.; Byrd, R.A. Solution structure of the human Hck SH3 domain and identification of its ligand binding site (1998), J. Mol. Biol., 278, 253-265.
[Quintrell 1987] Quintrell, N.; Lebo, R.; Varmus, H.; Bishop, J.M.; Pettenati, M.J.; Le Beau, M.M.; Diaz, M.O.; Rowley, J.D. Identification of a human gene (HCK) that encodes a protein-tyrosine kinase and is expressed in hemopoietic cells (1987), Mol. Cell. Biol., 7, 2267-2275.
[Hao 1991] Hao, Q.L.; Ferris, D.K.; White, G.; Heisterkamp, N.; Groffen, J. Nuclear and cytoplasmic location of the FER tyrosine kinase (1991), Mol. Cell. Biol., 11, 1180-1183.
[Wilks 1991] Wilks, A.F.; Harpur, A.G.; Kurban, R.R.; Ralph, S.J.; Zurcher, G.; Ziemiecki, A. Two novel protein-tyrosine kinases, each with a second phosphotransferase-related catalytic domain, define a new class of protein kinase (1991), Mol. Cell. Biol., 11, 2057-2065.
[Mano 1993] Mano, H.; Mano, K.; Tang, B.; Koehler, M.; Yi, T.; Gilbert, D.J.; Jenkins, N.A.; Copeland, N.G.; Ihle, J.N. Expression of a novel form of Tec kinase in hematopoietic cells and mapping of the gene to chromosome 5 near Kit (1993), Oncogene, 8, 417-424.
[Merkel 1999] Merkel, A.L.; Atmosukarto, II; Stevens, K.; Rathjen, P.D.; Booker, G.W. Splice variants of the mouse Tec gene are differentially expressed in vivo (1999), Cytogenet. Cell Genet., 84, 132-139.
[Tsukada 1993] Tsukada, S.; Saffran, D.C.; Rawlings, D.J.; Parolini, O.; Allen, R.C.; Klisak, I.; Sparkes, R.S.; Kubagawa, H.; Mohandas, T.; Quan, S.; et al. Deficient expression of a B cell cytoplasmic tyrosine kinase in human X-linked agammaglobulinemia (1993), Cell, 72, 279-290.
[Sato 1994] Sato, K.; Mano, H.; Ariyama, T.; Inazawa, J.; Yazaki, Y.; Hirai, H. Molecular cloning and analysis of the human Tec protein-tyrosine kinase (1994), Leukemia, 8, 1663-1672.
[Kruh 1990] Kruh, G.D.; Perego, R.; Miki, T.; Aaronson, S.A. The complete coding sequence of arg defines the Abelson subfamily of cytoplasmic tyrosine kinases (1990), Proc. Natl. Acad. Sci. USA, 87, 5802-5806.
[Lee 1994a] Lee, J.; Wang, Z.; Luoh, S.M.; Wood, W.I.; Scadden, D.T. Cloning of FRK, a novel human intracellular SRC-like tyrosine kinase-encoding gene (1994), Gene, 138, 247-251.
[Burgaya 1994] Burgaya, F.; Garcia-Fernandez, J.; Riutort, M.; Baguna, J.; Salo, E. Structure and expression of Spk-1, an src-related gene product found in the planarian Dugesia (G) tigrina (1994), Oncogene, 9, 1267-1272.
[Law 1994] Law, C.L.; Sidorenko, S.P.; Chandran, K.A.; Draves, K.E.; Chan, A.C.; Weiss, A.; Edelhoff, S.; Disteche, C.M.; Clark, E.A. Molecular cloning of human Syk. A B cell protein-tyrosine kinase associated with the surface immunoglobulin M-B cell receptor complex (1994), J. Biol. Chem., 269, 12310-12319.
[Yang 1993] Yang, X.; Chung, D.; Cepko, C.L. Molecular cloning of the murine JAK1 protein tyrosine kinase and its expression in the mouse central nervous system (1993), J. Neurosci., 13, 3006-3017.
[Lai 1995] Lai, K.S.; Jin, Y.; Graham, D.K.; Witthuhn, B.A.; Ihle, J.N.; Liu, E.T. A kinase-deficient splice variant of the human JAK3 is expressed in hematopoietic and epithelial cancer cells (1995), J. Biol. Chem., 270, 25028-25036.
[Zhao 1995] Zhao, D.M.; Tateyama, S.; Miyoshi, N.; Uchida, K.; Yamaguchi, R.; Yamagami, T.; Hayashi, T. Sequence of the canine c-yes proto-oncogene (1995), Res. Vet. Sci., 59, 230-233.
[Vasioukhin 1995] Vasioukhin, V.; Serfas, M.S.; Siyanova, E.Y.; Polonskaia, M.; Costigan, V.J.; Liu, B.; Thomason, A.; Tyner, A.L. A novel intracellular epithelial cell tyrosine kinase is expressed in the skin and gastrointestinal tract (1995), Oncogene, 10, 349-357.
[Burgaya 1997] Burgaya, F.; Toutant, M.; Studler, J.M.; Costa, A.; Le Bert, M.; Gelman, M.; Girault, J.A. Alternatively spliced focal adhesion kinase in rat brain with increased autophosphorylation activity (1997), J. Biol. Chem., 272, 28720-28725.
[Burgaya 1996] Burgaya, F.; Girault, J.A. Cloning of focal adhesion kinase, pp125FAK, from rat brain reveals multiple transcripts with different patterns of expression (1996), Brain Res. Mol. Brain Res., 37, 63-73.
[Zhang 1995] Zhang, X.; Wright, C.V.; Hanks, S.K. Cloning of a Xenopus laevis cDNA encoding focal adhesion kinase (FAK) and expression during early development (1995), Gene, 160, 219-222.
[Hens 1995] Hens, M.D.; DeSimone, D.W. Molecular analysis and developmental expression of the focal adhesion kinase pp125FAK in Xenopus laevis (1995), Dev. Biol., 170, 274-288.
[Whitney 1993] Whitney, G.S.; Chan, P.Y.; Blake, J.; Cosand, W.L.; Neubauer, M.G.; Aruffo, A.; Kanner, S.B. Human T and B lymphocytes express a structurally conserved focal adhesion kinase, pp125FAK (1993), DNA Cell Biol., 12, 823-830.
[Andre 1993] Andre, E.; Becker-Andre, M. Expression of an N-terminally truncated form of human focal adhesion kinase in brain (1993), Biochem. Biophys. Res. Commun., 190, 140-147.
[Hunter 1995] Hunter, T. Protein kinases and phosphatases: the yin and yang of protein phosphorylation and signaling (1995), Cell, 80, 225-236.
[Adams 2001] Adams, J.A. Kinetic and catalytic mechanisms of protein kinases (2001), Chem. Rev., 101, 2271-2290.
[Beppu 1997] Beppu, H.; Minowa, O.; Miyazono, K.; Kawabata, M. cDNA cloning and genomic organization of the mouse BMP type II receptor (1997), Biochem. Biophys. Res. Commun., 235, 499-504.
[Lawler 1994] Lawler, S.; Candia, A.F.; Ebner, R.; Shum, L.; Lopez, A.R.; Moses, H.L.; Wright, C.V.; Derynck, R. The murine type II TGF-beta receptor has a coincident embryonic expression and binding preference for TGF-beta 1 (1994), Development, 120, 165-175.
[Lin 1992] Lin, H.Y.; Wang, X.F.; Ng-Eaton, E.; Weinberg, R.A.; Lodish, H.F. Expression cloning of the TGF-beta type II receptor, a functional transmembrane serine/threonine kinase (1992), Cell, 68, 775-785.
[Donaldson 1992] Donaldson, C.J.; Mathews, L.S.; Vale, W.W. Molecular cloning and binding properties of the human type II activin receptor (1992), Biochem. Biophys. Res. Commun., 184, 310-316.
[Attisano 1992] Attisano, L.; Wrana, J.L.; Cheifetz, S.; Massague, J. Novel activin receptors: distinct genes and alternative mRNA splicing generate a repertoire of serine/threonine kinase receptors (1992), Cell, 68, 97-108.
[Mathews 1991] Mathews, L.S.; Vale, W.W. Expression cloning of an activin receptor, a predicted transmembrane serine kinase (1991), Cell, 65, 973-982.
[Janji 2000] Janji, B.; Melchior, C.; Vallar, L.; Kieffer, N. Cloning of an isoform of integrin-linked kinase (ILK) that is upregulated in HT-144 melanoma cells following TGF-beta1 stimulation (2000), Oncogene, 19, 3069-3077.
[Hirayama 1992] Hirayama, T.; Oka, A. Novel protein kinase of Arabidopsis thaliana (APK1) that phosphorylates tyrosine, serine and threonine (1992), Plant Mol. Biol., 20, 653-662.
[Horn 1994] Horn, M.A.; Walker, J.C. Biochemical properties of the autophosphorylation of RLK5, a receptor-like protein kinase from Arabidopsis thaliana (1994), Biochim. Biophys. Acta, 1208, 65-74.
[Walker 1993] Walker, J.C. Receptor-like protein kinase genes of Arabidopsis thaliana (1993), Plant J., 3, 451-456.
[Okano 1995] Okano, I.; Hiraoka, J.; Otera, H.; Nunoue, K.; Ohashi, K.; Iwashita, S.; Hirai, M.; Mizuno, K. Identification and characterization of a novel family of serine/threonine kinases containing two N-terminal LIM motifs (1995), J. Biol. Chem., 270, 31321-31330.
[Toshima 2001] Toshima, J.; Toshima, J.Y.; Takeuchi, K.; Mori, R.; Mizuno, K. Cofilin phosphorylation and actin reorganization activities of testicular protein kinase 2 and its predominant expression in testicular Sertoli cells (2001), J. Biol. Chem., 276, 31449-31458.
[Lee 1994b] Lee, J.E.; Beck, T.W.; Brennscheidt, U.; DeGennaro, L.J.; Rapp, U.R. The complete sequence and promoter activity of the human A-raf-1 gene (ARAF1) (1994), Genomics, 20, 43-55.
[Stephens 1992] Stephens, R.M.; Sithanandam, G.; Copeland, T.D.; Kaplan, D.R.; Rapp, U.R.; Morrison, D.K. 95-Kilodalton B-Raf serine/threonine kinase: identification of the protein and its major autophosphorylation site (1992), Mol. Cell. Biol., 12, 3733-3742.
[Watanabe 1995] Watanabe, N.; Broome, M.; Hunter, T. Regulation of the human WEE1Hu CDK tyrosine 15-kinase during the cell cycle (1995), EMBO J., 14, 1878-1891.
[Roskoski 2004] Roskoski, R.Jr. Src protein-tyrosine kinase structure and regulation (2004), Biochem. Biophys. Res. Commun., 324, 1155-1164.
[Piccardoni 2004] Piccardoni, P.; Manarini, S.; Federico, L.; Bagoly, Z.; Pecce, R.; Martelli, N.; Piccoli, A.; Totani, L.; Cerletti, C.; Evangelista, V. SRC-dependent outside-in signalling is a key step in the process of autoregulation of beta2 integrins in polymorphonuclear cells (2004), Biochem. J., 380, 57-65.
[Takashima 2003] Takashima, Y.; Delfino, F.J.; Engen, J.R.; Superti-Furga, G.; Smithgall, T.E. Regulation of c-Fes tyrosine kinase activity by coiled-coil and SH2 domains: analysis with Saccharomyces cerevisiae (2003), Biochemistry, 42, 3567-3574.
[Lin 2005b] Lin, X.; Ayrapetov, M.K.; Sun, G. Characterization of the interactions between the active site of a protein tyrosine kinase and a divalent metal activator (2005), BMC Biochem., 6, 25.
[Ruschel 2004] Ruschel, A.; Ullrich, A. Protein tyrosine kinase Syk modulates EGFR signalling in human mammary epithelial cells (2004), Cell. Signal., 16, 1249-1261.
[Gao 2004] Gao, Z.; Lau, C.P.; Wong, T.M.; Li, G.R. Protein tyrosine kinase-dependent modulation of voltage-dependent potassium channels by genistein in rat cardiac ventricular myocytes (2004), Cell. Signal., 16, 333-341.
[Hollosy 2004] Hollosy, F.; Keri, G. Plant-derived protein tyrosine kinase inhibitors as anticancer agents (2004), Curr. Med. Chem. Anticancer Agents, 4, 173-197.
[Tsai 2005] Tsai, W.B.; Zhang, X.; Sharma, D.; Wu, W.; Kinsey, W.H. Role of Yes kinase during early zebrafish development (2005), Dev. Biol., 277, 129-141.
[Sangrar 2004] Sangrar, W.; Gao, Y.; Bates, B.; Zirngibl, R.; Greer, P.A. Activated Fps/Fes tyrosine kinase regulates erythroid differentiation and survival (2004), Exp. Hematol., 32, 935-945.
[Lamant 2003] Lamant, L.; Gascoyne, R.D.; Duplantier, M.M.; Armstrong, F.; Raghab, A.; Chhanabhai, M.; Rajcan-Separovic, E.; Raghab, J.; Delsol, G.; Espinos, E. Non-muscle myosin heavy chain (MYH9): a new partner fused to ALK in anaplastic large cell lymphoma (2003), Genes Chromosomes Cancer, 37, 427-432.
[Law 2003] Law, S.; Maiti, D.; Palit, A.; Chaudhuri, S. Role of biomodulators and involvement of protein tyrosine kinase on stem cell migration in normal and leukaemic mice (2003), Immunol. Lett., 86, 287-290.
[Crosby 2003] Crosby, D.; Poole, A.W. Physical and functional interaction between protein kinase C delta and Fyn tyrosine kinase in human platelets (2003), J. Biol. Chem., 278, 24533-24541.
[Mahabeleshwar 2003b] Mahabeleshwar, G.H.; Kundu, G.C. Syk, a protein-tyrosine kinase, suppresses the cell motility and nuclear factor kappa B-mediated secretion of urokinase type plasminogen activator by inhibiting the phosphatidylinositol 3'-kinase activity in breast cancer cells (2003), J. Biol. Chem., 278, 6209-6221.
[Meyer 2004] Meyer, A.N.; Gastwirt, R.F.; Schlaepfer, D.D.; Donoghue, D.J. The cytoplasmic tyrosine kinase Pyk2 as a novel effector of fibroblast growth factor receptor 3 activation (2004), J. Biol. Chem., 279, 28450-28457.
[Du 2004] Du, X.L.; Gao, Z.; Lau, C.P.; Chiu, S.W.; Tse, H.F.; Baumgarten, C.M.; Li, G.R. Differential effects of tyrosine kinase inhibitors on volume-sensitive chloride current in human atrial myocytes: evidence for dual regulation by Src and EGFR kinases (2004), J. Gen. Physiol., 123, 427-439.
[Laurent 2004] Laurent, C.E.; Delfino, F.J.; Cheng, H.Y.; Smithgall, T.E. The human c-Fes tyrosine kinase binds tubulin and microtubules through separate domains and promotes microtubule assembly (2004), Mol. Cell. Biol., 24, 9351-9358.
[Brdicka 2005] Brdicka, T.; Kadlecek, T.A.; Roose, J.P.; Pastuszak, A.W.; Weiss, A. Intramolecular regulatory switch in ZAP-70: analogy with receptor tyrosine kinases (2005), Mol. Cell. Biol., 25, 4924-4933.
[Meyn 2005] Meyn, M.A., 3rd; Schreiner, S.J.; Dumitrescu, T.P.; Nau, G.J.; Smithgall, T.E. Src family kinase activity is required for murine embryonic stem cell growth and differentiation (2005), Mol. Pharmacol., 68, 1320-1330.
[Merciris 2003] Merciris, P.; Claussen, W.J.; Joiner, C.H.; Giraud, F. Regulation of K-Cl cotransport by Syk and Src protein tyrosine kinases in deoxygenated sickle cells (2003), Pflugers Arch., 446, 232-238.
[Ovrevik 2004] Ovrevik, J.; Lag, M.; Schwarze, P.; Refsnes, M. p38 and Src-ERK1/2 pathways regulate crystalline silica-induced chemokine release in pulmonary epithelial cells (2004), Toxicol. Sci., 81, 480-490.
[Kasprzycka 2006] Kasprzycka, M.; Majewski, M.; Wang, Z.J.; Ptasznik, A.; Wysocka, M.; Zhang, Q.; Marzec, M.; Gimotty, P.; Crompton, M.R.; Wasik, M.A. Expression and oncogenic role of Brk (PTK6/Sik) protein tyrosine kinase in lymphocytes (2006), Am. J. Pathol., 168, 1631-1641.
[Okutani 2006] Okutani, D.; Lodyga, M.; Han, B.; Liu, M. Src protein tyrosine kinase family and acute inflammatory responses (2006), Am. J. Physiol. Lung Cell Mol. Physiol., 291, L129-L141.
[Wallace 2006] Wallace, T.A.; Sayeski, P.P. Jak2 tyrosine kinase: a mediator of both housekeeping and ligand-dependent gene expression? (2006), Cell Biochem. Biophys., 44, 213-222.
[Hu 2007] Hu, X.; Dang, Y.; Tenney, K.; Crews, P.; Tsai, C.W.; Sixt, K.M.; Cole, P.A.; Liu, J.O. Regulation of c-Src nonreceptor tyrosine kinase activity by bengamide A through inhibition of methionine aminopeptidases (2007), Chem. Biol., 14, 764-774.
[Matsui 2007] Matsui, A.; Okigaki, M.; Amano, K.; Adachi, Y.; Jin, D.; Takai, S.; Yamashita, T.; Kawashima, S.; Kurihara, T.; Miyazaki, M.; Tateishi, K.; Matsunaga, S.; Katsume, A.; Honshou, S.; Takahashi, T.; Matoba, S.; Kusaba, T.; Tatsumi, T.; Matsubara, H. Central role of calcium-dependent tyrosine kinase PYK2 in endothelial nitric oxide synthase-mediated angiogenic response and vascular function (2007), Circulation, 116, 1041-1051.
[Angelucci 2007] Angelucci, A.; Bologna, M. Targeting vascular cell migration as a strategy for blocking angiogenesis: the central role of focal adhesion protein tyrosine kinase family (2007), Curr. Pharm. Des., 13, 2129-2145.
[Ortolano 2006] Ortolano, S.; Hwang, I.Y.; Han, S.B.; Kehrl, J.H. Roles for phosphoinositide 3-kinases, Brutons tyrosine kinase, and Jun kinases in B lymphocyte chemotaxis and homing (2006), Eur. J. Immunol., 36, 1285-1295.
[Nakayama 2006] Nakayama, Y.; Kawana, A.; Igarashi, A.; Yamaguchi, N. Involvement of the N-terminal unique domain of Chk tyrosine kinase in Chk-induced tyrosine phosphorylation in the nucleus (2006), Exp. Cell Res., 312, 2252-2263.
[Xu 2007] Xu, D.; Kishi, H.; Kawamichi, H.; Kajiya, K.; Takada, Y.; Kobayashi, S. Involvement of Fyn tyrosine kinase in actin stress fiber formation in fibroblasts (2007), FEBS Lett., 581, 5227-5233.
[Doyle 2007] Doyle, S.L.; Jefferies, C.A.; Feighery, C.; Oneill, L.A. Signaling by Toll-like receptors -8 and -9 requires Brutons tyrosine kinase (2007), J. Biol. Chem., 282, 36953-36960.
[Schmidt 2006] Schmidt, N.W.; Thieu, V.T.; Mann, B.A.; Ahyi, A.N.; Kaplan, M.H. Brutons tyrosine kinase is required for TLR-induced IL-10 production (2006), J. Immunol., 177, 7203-7210.
[Gururajan 2007] Gururajan, M.; Dasu, T.; Shahidain, S.; Jennings, C.D.; Robertson, D.A.; Rangnekar, V.M.; Bondada, S. Spleen tyrosine kinase (Syk), a novel target of curcumin, is required for B lymphoma growth (2007), J. Immunol., 178, 111-121.
[Lopez-Herrera 2007] Lopez-Herrera, G.; Berron-Ruiz, L.; Mogica-Martinez, D.; Espinosa-Rosales, F.; Santos-Argumedo, L. Characterization of Brutons tyrosine kinase mutations in Mexican patients with X-linked agammaglobulinemia (2007), Mol. Immunol., 45, 1094-1098.
[Sirvent 2007] Sirvent, A.; Boureux, A.; Simon, V.; Leroy, C.; Roche, S. The tyrosine kinase Abl is required for Src-transforming activity in mouse fibroblasts and human breast cancer cells (2007), Oncogene, 26, 7313-7323.
[Jeulin 2008] Jeulin, C.; Seltzer, V.; Bailbe, D.; Andreau, K.; Marano, F. EGF mediates calcium-activated chloride channel activation in the human bronchial epithelial cell line 16HBE14o-: involvement of tyrosine kinase p60c-src (2008), Am. J. Physiol. Lung Cell Mol. Physiol., 295, L489-L496.
[Murayama 2008] Murayama, K.; Kato-Murayama, M.; Mishima, C.; Akasaka, R.; Shirouzu, M.; Fukui, Y.; Yokoyama, S. Crystal structure of the Brutons tyrosine kinase PH domain with phosphatidylinositol (2008), Biochem. Biophys. Res. Commun., 377, 23-28.
[Sirvent 2008] Sirvent, A.; Benistant, C.; Roche, S. Cytoplasmic signalling by the c-Abl tyrosine kinase in normal and cancer cells (2008), Biol. Cell., 100, 617-631.
[Yin 2008] Yin, H.; Liu, J.; Li, Z.; Berndt, M.C.; Lowell, C.A.; Du, X. Src family tyrosine kinase Lyn mediates VWF/GPIb-IX-induced platelet activation via the cGMP signaling pathway (2008), Blood, 112, 1139-1146.
[Aubele 2008] Aubele, M.; Walch, A.K.; Ludyga, N.; Braselmann, H.; Atkinson, M.J.; Luber, B.; Auer, G.; Tapio, S.; Cooke, T.; Bartlett, J.M. Prognostic value of protein tyrosine kinase 6 (PTK6) for long-term survival of breast cancer patients (2008), Br. J. Cancer, 99, 1089-1095.
[Perez de Diego 2008] Perez de Diego, R.; Lopez-Granados, E.; Rivera, J.; Ferreira, A.; Fontan, G.; Bravo, J.; Garcia Rodriguez, M.C.; Bolland, S. Naturally occurring Brutons tyrosine kinase mutations have no dominant negative effect in an X-linked agammaglobulinaemia cellular model (2008), Clin. Exp. Immunol., 152, 33-38.
[Lee 2008a] Lee, D.C.; Zheng, J.; She, Y.M.; Jia, Z. Structure of Escherichia coli tyrosine kinase Etk reveals a novel activation mechanism (2008), EMBO J., 27, 1758-1766.
[Ikeda 2008] Ikeda, K.; Nakayama, Y.; Togashi, Y.; Obata, Y.; Kuga, T.; Kasahara, K.; Fukumoto, Y.; Yamaguchi, N. Nuclear localization of Lyn tyrosine kinase mediated by inhibition of its kinase activity (2008), Exp. Cell Res., 314, 3392-3404.
[Lee 2008b] Lee, K.G.; Xu, S.; Wong, E.T.; Tergaonkar, V.; Lam, K.P. Brutons tyrosine kinase separately regulates NFkappaB p65RelA activation and cytokine interleukin (IL)-10/IL-12 production in TLR9-stimulated B Cells (2008), J. Biol. Chem., 283, 11189-11198.
[Shimizu 2008] Shimizu, A.; Mammoto, A.; Italiano, J.E.; Pravda, E.; Dudley, A.C.; Ingber, D.E.; Klagsbrun, M. ABL2/ARG tyrosine kinase mediates SEMA3F-induced RhoA inactivation and cytoskeleton collapse in human glioma cells (2008), J. Biol. Chem., 283, 27230-27238.
[Williams 2009] Williams, N.K.; Lucet, I.S.; Klinken, S.P.; Ingley, E.; Rossjohn, J. Crystal structures of the Lyn protein tyrosine kinase domain in its apo- and inhibitor-bound state (2009), J. Biol. Chem., 284, 284-291.
[MacPartlin 2008] MacPartlin, M.; Smith, A.M.; Druker, B.J.; Honigberg, L.A.; Deininger, M.W. Brutons tyrosine kinase is not essential for Bcr-Abl-mediated transformation of lymphoid or myeloid cells (2008), Leukemia, 22, 1354-1360.
[Bordeleau 2008] Bordeleau, L.J.; Leclerc, P. Expression of hck-tr, a truncated form of the src-related tyrosine kinase hck, in bovine spermatozoa and testis (2008), Mol. Reprod. Dev., 75, 828-837.
[Lin 2008b] Lin, J.; Arlinghaus, R. Activated c-Abl tyrosine kinase in malignant solid tumors (2008), Oncogene, 27, 4385-4391.
[Sandilands 2008] Sandilands, E.; Frame, M.C. Endosomal trafficking of Src tyrosine kinase (2008), Trends Cell Biol., 18, 322-329.
[Furuhata 2009] Furuhata, A.; Kimura, A.; Shide, K.; Shimoda, K.; Murakami, M.; Ito, H.; Gao, S.; Yoshida, K.; Tagawa, Y.; Hagiwara, K.; Takagi, A.; Kojima, T.; Suzuki, M.; Abe, A.; Naoe, T.; Murate, T. p27 deregulation by Skp2 overexpression induced by the JAK2V617 mutation (2009), Biochem. Biophys. Res. Commun., 383, 411-416.
[Walz 2008] Walz, C.; Cross, N.C.; Van Etten, R.A.; Reiter, A. Comparison of mutated ABL1 and JAK2 as oncogenes and drug targets in myeloproliferative disorders (2008), Leukemia, 22, 1320-1334.
[Liang 2009] Liang, Y.; Jin, Y.; Li, Y. Expression of JAKs/STATs pathway molecules in rat model of rapid focal segmental glomerulosclerosis (2009), Pediatr. Nephrol., 24, 1661-1671.
[Bao 2012] Bao, Y.; Zheng, J.; Han, C.; Jin, J.; Han, H.; Liu, Y.; Lau, Y.; Tu, W.; Cao, X. Tyrosine kinase Btk is required for NK cell activation (2012), J. Biol. Chem., 287, 23769-23778.
[Harper 2010] Harper, M.T.; Sage, S.O. Src family tyrosine kinases activate thrombin-induced non-capacitative cation entry in human platelets (2010), Platelets, 21, 445-450.
[Ge 2015] Ge, H.; Zhao, M.; Lee, S.; Xu, Z. Mitochondrial Src tyrosine kinase plays a role in the cardioprotective effect of ischemic preconditioning by modulating complex I activity and mitochondrial ROS generation (2015), Free Radic. Res., 49, 1210-1217.
[Toubiana 2015] Toubiana, J.; Rossi, A.L.; Belaidouni, N.; Grimaldi, D.; Pene, F.; Chafey, P.; Comba, B.; Camoin, L.; Bismuth, G.; Claessens, Y.E.; Mira, J.P.; Chiche, J.D. Src-family-tyrosine kinase Lyn is critical for TLR2-mediated NF-kappaB activation through the PI 3-kinase signaling pathway (2015), Innate Immun., 21, 685-697.
[Reuven 2015] Reuven, N.; Adler, J.; Porat, Z.; Polonio-Vallon, T.; Hofmann, T.G.; Shaul, Y. The tyrosine kinase c-Abl promotes homeodomain-interacting protein kinase 2 (HIPK2) accumulation and activation in response to DNA damage (2015), J. Biol. Chem., 290, 16478-16488.
[Mizuguchi 2015] Mizuguchi, Y.; Specht, S.; Isse, K.; Sasatomi, E.; Lunz, J.G.; Takizawa, T.; Demetris, A.J. Breast tumor kinase/protein tyrosine kinase 6 (Brk/PTK6) activity in normal and neoplastic biliary epithelia (2015), J. Hepatol., 63, 399-407.
[Nuendel 2013] Nuendel, K.; Busto, P.; Debatis, M.; Marshak-Rothstein, A. The role of Bruton's tyrosine kinase in the development and BCR/TLR-dependent activation of AM14 rheumatoid factor B cells (2013), J. Leukoc. Biol., 94, 865-875.
[Francis 2015] Francis, K.R.; Wei, L.; Yu, S.P. Src tyrosine kinases regulate neuronal differentiation of mouse embryonic stem cells via modulation of voltage-gated sodium channel activity (2015), Neurochem. Res., 40, 674-687.
[Zhang 2014] Zhang, X.; Simerly, C.; Hartnett, C.; Schatten, G.; Smithgall, T.E. Src-family tyrosine kinase activities are essential for differentiation of human embryonic stem cells (2014), Stem Cell Res., 13, 379-389.
[Llewellyn 2017] Llewellyn, R.; Thomas, K.; Gutknecht, M.; Bouton, A. The nonreceptor protein tyrosine kinase Pyk2 promotes the turnover of monocytes at steady state (2017), J. Leukoc. Biol., 102, 1069-1080 .
[Yamada 2016] Yamada, H.; Tsutsumi, K.; Nakazawa, Y.; Shibagaki, Y.; Hattori, S.; Ohta, Y. Src family tyrosine kinase signaling regulates FilGAP through association with RBM10 (2016), PLoS ONE, 11, e0146593 .
[Wang 2019] Wang, Y.; Hu, Y.; Wang, F.; Liu, S.; Wang, Y.; Chen, X. Role and mechanism of nonreceptor tyrosine kinase Tec in endotoxin/lipopolysaccharide-induced interleukin-8 production in human alveolar epithelial cells A549 (2019), Zhonghua Shao Shang Za Zhi, 35, 580-586 .